Pathway figure: Role of adenosine receptors in osteoblast differentiation
Paper: Regulation of bone and cartilage by adenosine signaling. Lauren C. Strazzulla, et al. Purinergic Signal. 2016 Dec;12(4):583-593. PMC5124004, F3
Text mining of the figure suggests these Homo sapiens genes: PRKAR2A, PRKAR1B, PRKACB, RUNX2, PRKAR1A, PRKACA, PRKACG, PRKAR2B

Caption: Role of adenosine receptors in osteoblast differentiation. A1R activation inhibits osteoblast differentiation via the cAMP/PKA pathway, while A2AR enhances osteoblast differentiation through a cAMP/PKA-dependent mechanism. A2BR increases osteoblast differentiation and upregulates osteoblast-related genes including Runx2. Little is known about how A3R affects osteoblast differentiation
